Ortholog: N2-citryl-N6-acetyl-N6-hydroxylysine synthase
KEGG ortholog K03894
Symbol: iucA
EC: 6.3.2.38

[Reactions catalysed]
- Citrate + N6-Acetyl-N6-hydroxy-L-lysine + ATP <=> N2-Citryl-N6-acetyl-N6-hydroxy-L-lysine + AMP + Diphosphate (R10090)

[Pathways]
- Biosynthesis of various siderophores (map00975)
- Metabolic pathways (map01100)
- Biosynthesis of secondary metabolites (map01110)
- Microbial metabolism in diverse environments (map01120)

[Modules]
- Aerobactin biosynthesis, lysine => aerobactin (M00918)

[Functional classification]
- Enzymes > 6. Ligases > 6.3  Forming carbon-nitrogen bonds > 6.3.2  Acid-D-amino-acid ligases (peptide synthases) > 6.3.2.38  N2-citryl-N6-acetyl-N6-hydroxylysine synthase

[Cross-references]
- COG: COG4264
- GO: 0050565

[References]
- de Lorenzo V et al. Aerobactin biosynthesis and transport genes of plasmid ColV-K30 in Escherichia coli K-12. J Bacteriol 165:570-8 (1986) PMID:2935523
